Alpha-hydroxyphytoceramides (cpd22362) in ModelSEED biochemistry

formula C20H39NO5R2, charge 0; SMILES *CCCCCCCCCCCCCC[C@@H](O)[C@@H](O)[C@H](CO)NC(=O)[C@H](*)O

Synonyms: a (2'R)-2'-hydroxy-phytoceramide; an alpha hydroxyphytoceramide

MetaCyc Alpha-hydroxyphytoceramides

Formed in:
- Phytoceramides <=> Alpha-hydroxyphytoceramides (rxn26740)
- O2 + 2 H+ + 2 FERROCYTOCHROME-B5 + Phytoceramides <=> H2O + Alpha-hydroxyphytoceramides + 2 FERRICYTOCHROME-B5 (rxn41318, EC 1.14.18.6)
- H2O + IPC <=> H+ + Inositol 1-phosphate + Alpha-hydroxyphytoceramides (rxn42767)
- H2O + M(IP)2C <=> H+ + Alpha-hydroxyphytoceramides + phosphoinositol-beta-mannoside-phosphoinositol (rxn45253)
- H2O + MIPC <=> H+ + Alpha-hydroxyphytoceramides + D-mannosyl-1D-myo-inositol (1)-monophosphate (rxn48475)
Consumed in:
- Alpha-hydroxyphytoceramides + Inositol-Phosphates <=> IPC (rxn26748, EC 2.4.1.-)
- Alpha-hydroxyphytoceramides + L-1-phosphatidyl-inositols <=> 1,2-Diacyl-sn-glycerol + IPC (rxn44436)
- H2O + Alpha-hydroxyphytoceramides <=> Phytosphingosine + 2-Hydroxy carboxylate (rxn45820)
- H2O + Alpha-hydroxyphytoceramides <=> 2R-HYDROXY-FATTY-ACIDS + a phytosphingosine (rxn57069)